MYO10 (myosin X)
Signalling relations curated in SPIKE. Organism: Homo sapiens.

- Member of: Myo (family)
- Interacts with: PLA2G10 (IP) [PMID 16169070]; CALM3 [PMID 18570893]; CALML3 [PMID 18570893]